Organism: Homo sapiens
Assembly: Heteropentamer

Components:
TNFSF14 (Tumor necrosis factor ligand superfamily member 14, UniProt O43557), 3 copies
LTBR (Tumor necrosis factor receptor superfamily member 3, UniProt P36941), 2 copies

Reactome: R-HSA-5676545
PDB structures: 4EN0
Evidence: physical interaction evidence used in manual assertion (ECO:0000353); intact:EBI-11702224
References: PMID 37167762, PMID 18613837, PMID 20592286, PMID 35604387, PMID 16906770

Complex: TNFSF14-LTBR receptor complex
Complex Portal accession: CPX-9310
Also called: LIGHT-LTBR complex; HVEML-LTBR complex; TNFSF14-TNFRSF3 complex; TNFSF14-TNFR3 complex; TNFSF14-TNFCR complex

Receptor complex which coordinates innate and adaptive immune responses. Contributes directly and indirectly to myeloid cell activation, enhanced antigen presentation, and the induction of both adaptive and innate immune cytokines and chemokines. LTBR-mediated signalling through NF-KB and RelB (Q01201) induces transcription of CXCL13 (O43927), CCL19 (Q99731) and CCL21 (O00585) involved in positioning T and B cells in germinal centers and the creation of new tertiary lymphoid structures and extra-lymphatic immune environments. TNFSF14 also mediates its effects through TNFRSF14 (CPX-9223), and the decoy receptor TNFRSF6B (CPX-9309). Expressed on myeloid cells, various tumour cell types and stromal cells in the tumour microenvrionment, TNFSF14 mediated activity has been linked with the negative selection of potentially autoreactive T cells to act as a safeguard against automimmune disease.

Properties: LTBR binds to the homotrimer TNFSF14 with good affinity at two out of three potential binding sites. TNFSF14 possesses the characteristic TNF homology domain (THD), a C-terminal TNF homology domain folded into a beta-sheet sandwich. The THD mediates TNFSF14 self-assembly into trimeric molecules which enables cell-surface receptor clustering and binding to initiate signalling.

Gene Ontology: T cell activation (GO:0042110); plasma membrane (GO:0005886); positive regulation of canonical NF-kappaB signal transduction (GO:0043123); apoptotic process (GO:0006915); tumor necrosis factor receptor activity (GO:0005031); tumor necrosis factor receptor superfamily complex (GO:0002947)